Automatic matches of the figure's words to Homo sapiens gene names (unchecked): STAT3, NT5C2, PDE5A

Caption: Signaling pathway of protection by tadalafil. Tadalafil, an inhibitor of phosphodiesterase, is highly specific for PDE5A and inhibits its activity. cGMP is increased upon inhibition of PDE5A. PKG-I is an effector kinase of cGMP and its activity is also increased during the early phase of protection. During the late phase, STAT3 was phosphorylated upon ischemic stimulus (HR) in the presence of tadalafil. It entered into the nucleus and bound to the promoter of PKG-I and thus transcriptionally enhanced its expression, which led to the late phase of protection. An increase in PKG-I expression by tadalafil, but not its activity, provided protection during the late phase. Color images available online at www.liebertpub.com/scd
Paper: Tadalafil, a Phosphodiesterase Inhibitor Protects Stem Cells over Longer Period Against Hypoxia/Reoxygenation Injury Through STAT3/PKG-I Signaling. Sanjay Kumar, et al. Stem Cells Dev. 2015 Jun 1;24(11):1332-1341. PMC4440988, F7
Pathway figure: Tadalafil, a Phosphodiesterase Inhibitor Protects Stem Cells over Longer Period Against Hypoxia/Reoxygenation Injury Through STAT3/PKG-I Signaling
